Relations of Homo sapiens PM20D1 in Comparative Toxicogenomics Database, through Pathway Commons

PM20D1 is affected by 2,3,7,8-tetrachlorodibenzodioxine [PMID 19770486, 21998131]; aflatoxin B1 [PMID 27153756]; benzo[a]pyrene [PMID 27901495, 30157460]; benzo[e]pyrene [PMID 30157460]; bisphenol A [PMID 31601247]; cadmium atom [PMID 35301059]; methapyrilene [PMID 30157460]; sunitinib [PMID 31533062].